Regulator: MTA2 (metastasis associated 1 family member 2)
Species: Homo sapiens
Database: CollecTRI2
Regulator class: DNA-binding transcription factor
Content: signed links from curated resources and from text mining of abstracts (ExTRI2); counts in brackets are statements of an increase or a decrease

Activated targets (7):
- TWIST1 (twist family bHLH transcription factor 1): ExTRI2; PMID 33340431
- PRL (prolactin): ExTRI2; PMID 1580568
- STC2 (stanniocalcin 2): ExTRI2 (2 up, 0 down); PMID 28696214
- MAPK1 (mitogen-activated protein kinase 1): ExTRI2; PMID 29393472
- IL11 (interleukin 11): ExTRI2; PMID 25929737
- MMP12 (matrix metallopeptidase 12): ExTRI2 (3 up, 0 down); PMID 33958583
- MMP9 (matrix metallopeptidase 9): ExTRI2; PMID 31771219

Repressed targets (19):
- CDH1 (cadherin 1): ExTRI2, TRRUST (2 up, 11 down); PMID 20714342, 25969565, 29708271, 33340431, 33420368, 26889048
- EPCAM (epithelial cell adhesion molecule): ExTRI2 (1 up, 4 down); PMID 25969565, 26889048
- ESR1 (estrogen receptor 1): ExTRI2 (0 up, 3 down); PMID 16645043, 18174918
- FRMD6 (FERM domain containing 6): ExTRI2 (0 up, 2 down); PMID 31128910
- FSHR (follicle stimulating hormone receptor): ExTRI2, TRRUST, SIGNOR (0 up, 6 down); PMID 23086931
- HIF1A (hypoxia inducible factor 1 subunit alpha): ExTRI2 (1 up, 1 down); PMID 31410216
- IFNG (interferon gamma): ExTRI2; PMID 18353770, 20636338
- IGLL1 (immunoglobulin lambda like polypeptide 1): ExTRI2 (0 up, 2 down); PMID 31291582
- KLK10 (kallikrein related peptidase 10): ExTRI2 (0 up, 3 down); PMID 32402941
- LILRB1 (leukocyte immunoglobulin like receptor B1): ExTRI2 (0 up, 2 down); PMID 32402941
- NOS2 (nitric oxide synthase 2): ExTRI2; PMID 23696643
- PEG3 (paternally expressed 3): ExTRI2; PMID 20720167
- PTEN (phosphatase and tensin homolog): ExTRI2 (0 up, 4 down); PMID 30814496
- PTK7 (protein tyrosine kinase 7 (inactive)): ExTRI2 (1 up, 1 down); PMID 38050825
- TP53 (tumor protein p53): ExTRI2; PMID 21566225
- TP63 (tumor protein p63): ExTRI2; PMID 30563971
- TRPS1 (transcriptional repressor GATA binding 1): ExTRI2; PMID 30563971
- TSC2 (TSC complex subunit 2): ExTRI2; PMID 26735435
- VPREB1 (V-set pre-B cell surrogate light chain 1): ExTRI2 (0 up, 3 down); PMID 31291582

Targets with no sign in the literature, given a negative sign by the database's default rules (6):
- IGFBP4 (insulin like growth factor binding protein 4): ExTRI2; PMID 36575438
- IL2 (interleukin 2): ExTRI2; PMID 22416242
- IL4 (interleukin 4): ExTRI2, GEREDB; PMID 18353770, 22416242
- MCM5 (minichromosome maintenance complex component 5): ExTRI2; PMID 36741260
- MIR133B (microRNA 133b): ExTRI2; PMID 31771219
- SARS2 (seryl-tRNA synthetase 2, mitochondrial): ExTRI2; PMID 32944400
